CEP95 (centrosomal protein 95kDa)
Signalling relations curated in SPIKE. Organism: Homo sapiens.

- Member of: RECQ4-MCM (complex)
- Upstream: ATM regulates (effect not stated) CEP95 by phosphorylation [Matsuoka 2007, PMID 17525332]
- Interacts with: LSM3 (Y2H) [PMID 17145710]; YWHAE (Y2H) [PMID 20936779]; YWHAG (Y2H) [PMID 20936779]